Calicheamicin biosynthetic gene cluster (DoBISCUIT) (part 1 of 4)

Organism: Micromonospora echinospora; strain NRRL 15839

Genes, in cluster order
- calU1 (Calm_00010, AF497482 1-873, +): hypothetical protein. 5.4 hypothetical protein
- calU2 (Calm_00020, AF497482 880-1827, +): hypothetical protein. 5.4 hypothetical protein
  PMID 12183629: The calicheamicin gene cluster and its iterative type I enediyne PKS. (Science. , 2002) Curator's comment: calicheamicin生合成遺伝子クラスターの報告 このORFは、Fig2の生合成clusterにてunknown function(U1 to U22)として示されているのみ。本文中、特にふれていない。
- calU3 (Calm_00030, AF497482 1874-2935, +): hypothetical protein. 5.4 hypothetical protein
  PMID 12183629: The calicheamicin gene cluster and its iterative type I enediyne PKS. (Science. , 2002) Curator's comment: calicheamicin生合成遺伝子クラスターの報告 このORFは、Fig2の生合成clusterにて、unknown function(U1 to U22)として示されているのみ。本文中、特にふれていない。
- calU4 (Calm_00040, AF497482 2932-3726, +): hypothetical protein. 5.4 hypothetical protein
  PMID 12183629: The calicheamicin gene cluster and its iterative type I enediyne PKS. (Science. , 2002) Curator's comment: calicheamicin生合成遺伝子クラスターの報告 このORFは、Fig2の生合成clusterにて、unknown function(U1 to U22)として示されているのみ。本文中、特にふれていない。
- calE1 (Calm_00050, AF497482 3723-5048, +): hypothetical protein. 5.4 hypothetical protein
  PMID 12183629: The calicheamicin gene cluster and its iterative type I enediyne PKS. (Science. , 2002) Curator's comment: calicheamicin生合成遺伝子クラスターの報告 polyketide construction or modificationに関与するORFとしている。機能解析はされていない。
- calU5 (Calm_00060, AF497482 5045-5941, +): hypothetical protein. 5.4 hypothetical protein
  PMID 12183629: The calicheamicin gene cluster and its iterative type I enediyne PKS. (Science. , 2002) Curator's comment: calicheamicin生合成遺伝子クラスターの報告 このORFは、Fig2の生合成clusterにて、unknown function(U1 to U22)として示されているのみ。 本文中、特にふれていない。
- calT1 (Calm_00070, AF497482 7595-6006, -): putative drug resistance transporter. 4.3 transport
  PMID 12183629: The calicheamicin gene cluster and its iterative type I enediyne PKS. (Science. , 2002) Curator's comment: calicheamicin生合成遺伝子クラスターの報告 このORFは、Fig2の生合成clusterにて、membrane transport(T1 to T7)として示されているのみ。 本文中、特にふれていない。 Related Reference ACC Q9ZGB6 NITE Lando_00240 PmId PMID 18537830: Coordination of export and glycosylation of landomycins in Streptomyces cyanogenus S136. (FEMS Microbiol Lett. , 2008) Curator's comment: Streptomyces cyanogenus_lanJ LanJ id34%, 1e-74 反対向きの遺伝子ペア TetR-family regulator (lanK) and efflux protein (lanJ)の特徴づけ。 lanJ過剰発現株は外因的に加えたlandomycin A and Dへの抵抗性が増す。 lanK過剰発現株はlandomycins Aへの抵抗性が低い。 よって提唱されている通りLanJはlandomycinsを排出して抵抗性をもたらすefflux proteinであり、 LanKはlanJを支配下に置くrepressorである。 lanJ過剰発現株はlandomycin A and B産生が減り、D(disaccharide)が1.5倍に増えた。 これは未熟な前駆体が排出されてしまうためだと説明されている。
- calR1 (Calm_00080, AF497482 8285-7665, -): putative TetR family transcriptional regulator. 4.1 transcriptional regulator
  PMID 12183629: The calicheamicin gene cluster and its iterative type I enediyne PKS. (Science. , 2002) Curator's comment: calicheamicin生合成遺伝子クラスターの報告 このORFは、Fig2の生合成clusterにて、putative regulatory elements(R1 to R9)として示されているのみ。本文中では特にふれていない。 Related Reference ACC P39885 PmId PMID 1592820: The Streptomyces glaucescens TcmR protein represses transcription of the divergently oriented tcmR and tcmA genes by binding to an intergenic operator region. (J Bacteriol. , 1992) Curator's comment: Streptomyces glaucescens_tcmR HTH-type transcriptional regulator tcmR (Tetracenomycin C transcriptional repressor) tcmRありなしでのtcmAへの影響、TcmR proteinの結合条件を検討している。TcmR proteinはtcmA と tcmRの転写を阻害するrepressorとして機能する。
- calU6 (Calm_00090, AF497482 8447-9382, +): hypothetical protein. 5.4 hypothetical protein
  PMID 12183629: The calicheamicin gene cluster and its iterative type I enediyne PKS. (Science. , 2002) Curator's comment: calicheamicin生合成遺伝子クラスターの報告 このORFは、Fig2の生合成clusterにて、unknown function(U1 to U22)として示されているのみ。 本文中では特にふれていない。
- calS1 (Calm_00100, AF497482 9987-9415, -): NDP-hexose epimerase. 3-methoxy-L-rhamnose; 2.3 modification addition of sugar moiety; EC 5.1.3.-
  PMID 12183629: The calicheamicin gene cluster and its iterative type I enediyne PKS. (Science. , 2002) PMID 19058170: Natural-product sugar biosynthesis and enzymatic glycodiversification. (Angew Chem Int Ed Engl. , 2008) PMID 24911465: A general NMR-based strategy for the in situ characterization of sugar-nucleotide-dependent biosynthetic pathways. (Org Lett. , 2014) Curator's comment: [PMID:12183629] calicheamicin生合成遺伝子クラスターの報告 このORFは、Fig2の生合成clusterにexpected production of four unusual activated nucleotide sugars(S1 to S14)として示されているのみで、本文中特に触れていない。 --- [PMID:19058170] 天然糖の生合成に関する総論 この論文中で3-methoxy-L-rhamnoseの生合成経路に関与すると示している。 --- [PMID: 24911465](2014) 反応物と産物の検出法の有用性を確認するため、calicheamicin生合成に関連したsugar nucleotide生合成酵素4つ ・dTDP-glucose-4,6-dehydratase CalS3 ・dTDP-glucose-4-aminotransferase CalS13 ・dTDP-glucose-3,5-epimerase CalS1 ・dTDP-glucose-4-ketoreductase CalS2 の特徴づけをしている。 CalS1とCalS2と一緒に加えると望まれた産物をもたらしたが、どちらを欠いても単独では産物を得られない。 Related Reference ACC Q9L9E5 PmId PMID 16514445: Characterisation of Streptomyces spheroides NovW and revision of its functional assignment to a dTDP-6-deoxy-D-xylo-4-hexulose 3-epimerase. (Chem Commun (Camb). , 2006) Curator's comment: Streptomyces spheroides_novW NovW abstract: vitroでのrecombinant Streptomyces spheroides NovWの特徴づけから、3,5-epimeraseではなく有意に3-epimerase活性のみを持つことが示唆される。 ACC Q93EK2 PmId PMID 11544225: Rhamnose biosynthesis pathway supplies precursors for primary and secondary metabolism in Saccharopolyspora spinosa. (J Bacteriol. , 2001) Cur
- calS2 (Calm_00110, AF497482 10158-11081, +): NDP-hexose C-4 ketoreductase. 3-methoxy-L-rhamnose; 2.3 modification addition of sugar moiety
  PMID 12183629: The calicheamicin gene cluster and its iterative type I enediyne PKS. (Science. , 2002) PMID 19058170: Natural-product sugar biosynthesis and enzymatic glycodiversification. (Angew Chem Int Ed Engl. , 2008) PMID 24911465: A general NMR-based strategy for the in situ characterization of sugar-nucleotide-dependent biosynthetic pathways. (Org Lett. , 2014) Curator's comment: [PMID:12183629] calicheamicin生合成遺伝子クラスターの報告 このORFは、Fig2の生合成 clusterにて、expected production of four unusual activated nucleotide sugars (S1 to S14)として示されている。本文中ふれていない。 --- [PMID:19058170] 天然糖の生合成に関する総論 この論文中で3-methoxy-L-rhamnoseの生合成経路に関与すると示している。 --- [PMID: 24911465](2014) 反応物と産物の検出法の有用性を確認するため、calicheamicin生合成に関連したsugar nucleotide生合成酵素4つ ・dTDP-glucose-4,6-dehydratase CalS3 ・dTDP-glucose-4-aminotransferase CalS13 ・dTDP-glucose-3,5-epimerase CalS1 ・dTDP-glucose-4-ketoreductase CalS2 の特徴づけをしている。 CalS1とCalS2と一緒に加えると望まれた産物をもたらしたが、どちらを欠いても単独では産物を得られない。 Related Reference ACC Q9L9E9 PmId PMID 15752721: Functional characterizations of novWUS involved in novobiocin biosynthesis from Streptomyces spheroides. (Arch Biochem Biophys. , 2005) Curator's comment: Streptomyces sphaeroides_novS NovS NovW, novU, and novSの機能解析。 NovW, novU, and novSを大腸菌にて発現。 NovSはdTDP-L-rhamnoseに帰着するためにNADH存在下でdTDP-4-keto-6-deoxy-d-glucoseと一緒に NovWの反応から形成された産物を還元することが示された。 ACC Q93F84 PmId PMID 12147463: Homologs of the Rml enzymes from Salmonella enterica are responsible for dTDP-beta-L-rhamnose biosynthesis in the gram-positive the
- calS3 (Calm_00120, AF497482 11078-12109, +): dTDP-glucose 4,6-dehydratase. 3-methoxy-L-rhamnose 4-hydroxyamino-6-deoxy-alpha-D-glucose; 2.3 modification addition of sugar moiety; EC 4.2.1.46
  PMID 12183629: The calicheamicin gene cluster and its iterative type I enediyne PKS. (Science. , 2002) PMID 24911465: A general NMR-based strategy for the in situ characterization of sugar-nucleotide-dependent biosynthetic pathways. (Org Lett. , 2014) Curator's comment: [PMID: 12183629](2002) calicheamicin生合成遺伝子クラスターの報告 このORFは、Fig2の生合成clusterにexpected production of four unusual activated nucleotide sugars(S1 to S14)として示されているのみで、本文中特に触れていない。 --- [PMID: 24911465](2014) 反応物と産物の検出法の有用性を確認するため、calicheamicin生合成に関連したsugar nucleotide生合成酵素4つ ・dTDP-glucose-4,6-dehydratase CalS3 ・dTDP-glucose-4-aminotransferase CalS13 ・dTDP-glucose-3,5-epimerase CalS1 ・dTDP-glucose-4-ketoreductase CalS2 の特徴づけをしている。 Related Reference ACC Q194R3 NITE Mith_00070 PmId PMID 9150235: Cloning and insertional inactivation of Streptomyces argillaceus genes involved in the earliest steps of biosynthesis of the sugar moieties of the antitumor polyketide mithramycin. (J Bacteriol. , 1997) Curator's comment: Streptomyces argillaceus dTDP-glucose 4,6-dehydratase_ mtmE E. coli発現タンパクで活性見ている。 mtmD: glucose-1-phosphate:dTTP thymidylyl transferase mtmE: dTDP-D-glucose 4,6-dehydratase
- calU7 (Calm_00130, AF497482 12490-12161, -): hypothetical protein. 5.4 hypothetical protein
  PMID 12183629: The calicheamicin gene cluster and its iterative type I enediyne PKS. (Science. , 2002) Curator's comment: calicheamicin生合成遺伝子クラスターの報告 このORFは、Fig2の生合成clusterにて、unknown function(U1 to U22)として示されているのみ。 本文中では特にふれていない。
- calS4 (Calm_00140, AF497482 12764-13918, +): putative aminotransferase. 5.1 general function
  PMID 12183629: The calicheamicin gene cluster and its iterative type I enediyne PKS. (Science. , 2002) Curator's comment: calicheamicin生合成遺伝子クラスターの報告 このORFはFig2の生合成clusterにて、expected production of four unusual activated nucleotide sugars (S1 to S14)として色が割り振られているのみ。本文中とくにふれていない。 Related Reference ACC P77444 PmId PMID 10739946: Kinetic and mutational studies of three NifS homologs from Escherichia coli: mechanistic difference between L-cysteine desulfurase and L-selenocysteine lyase reactions. (J Biochem. , 2000) PMID 12941942: The SufE protein and the SufBCD complex enhance SufS cysteine desulfurase activity as part of a sulfur transfer pathway for Fe-S cluster assembly in Escherichia coli. (J Biol Chem. , 2003) Curator's comment: Escherichia coli (strain K12)_sufS Cysteine desulfurase EC2.8.1.7 [28%, 4e-24] SufABCDSE operonでSufS-SufE sulfur transfer system を担うタンパク。 [PMID:10739946] L-cysteine desulfurase/L-selenocysteine lyase。Cys=>SH+Ala/Se-Cys=>Se+Ala。活性 Se-Cys>Cys(in vitro)。 active site(364Cys)は基質Cysに対する活性に必須(mutantは基質Se-Cys活性減少するだけ)。これより、基質Cys,Se-Cysそれぞれの反応メカニズムが異なるかもと考察されている。 [PMID:12941942] scaffold protein SufA(P77667)にSを供給(Fe-S clusterになる)。このSufSのみでは活性低いが、SufE(P76194)と結合すると活性上昇(基質Cysに対してのみ)。また、 SufBCD complex(P77522,P77499,P77689)によっても活性上昇。 Family/Domain FD IPR000192 Curator's comment: [IPR000192] Aminotransferase, class V/Cysteine desulfurase (Domain)
- calE2 mmuM (Calm_00150, AF497482 14103-15017, +): putative homocysteine S-methyltransferase. 5.1 general function; EC 2.1.1.10
  PMID 12183629: The calicheamicin gene cluster and its iterative type I enediyne PKS. (Science. , 2002) Curator's comment: calicheamicin生合成遺伝子クラスターの報告 polyketide construction or modificationに関与するORFとしている。機能解析はされていない。 Related Reference ACC Q47690 PmId PMID 9882684: ( , ) Curator's comment: Escherichia coli Homocysteine S-methyltransferase_mmuM(yagD) 29%id, 4e-19 YagD (=MmuM)のmutantを作製し機能解析している。 YagDは、基質としてselenohomocysteineをを受け入れるS-methylmethionine: homocysteine methyltransferase であると示した。
- calS5 (Calm_00160, AF497482 16092-15028, -): putative adenosine deaminase. 5.1 general function
  PMID 12183629: The calicheamicin gene cluster and its iterative type I enediyne PKS. (Science. , 2002) Curator's comment: calicheamicin生合成遺伝子クラスターの報告 このORFは、Fig2の生合成clusterにてexpected production of four unusual activated nucleotide sugars (S1 to S14)として示されている。本文中ふれていない。 Related Reference ACC P22333 PmId PMID 1998686: ( , ) Curator's comment: Escherichia coli Adenosine deaminase_add 29%id, 1e-36 E.coliのadenosine deaminase欠損株での機能的相補テストにより、この活性を持つ遺伝子を単離。またそこからアミノ酸配列を推定して他種配列との比較を行っている。
- calU8 (Calm_00170, AF497482 16249-16962, +): putative HxlR family transcriptional regulator. 4.1 transcriptional regulator
  PMID 12183629: The calicheamicin gene cluster and its iterative type I enediyne PKS. (Science. , 2002) Curator's comment: calicheamicin生合成遺伝子クラスターの報告 このORFは、Fig2の生合成clusterにて、unknown function(U1-U22)として示されているのみ。 本文中、特にふれていない。 Related Reference ACC Q8GMD6 NITE C1027_00570 PmId PMID 21250756: Improvement of the enediyne antitumor antibiotic C-1027 production by manipulating its biosynthetic pathway regulation in Streptomyces globisporus. (J Nat Prod. , 2011) Curator's comment: Streptomyces globisporus Putative uncharacterized protein_sgcE1 [40%id, 2e-12] [PMID:21250756] SgcR, SgcEの機能解析 putative DNA-binding proteinsと推定されるsgcE1,sgcRの不活性化株作製。sgcE1はC-1027の生合成に影響を与えなかったがsgcR不活性化株はC-1027とheptaeneのtitersが著しく増加した。S.globisporus wild-typeとsgcE1の不活性化株間でassayに変化は見られないことから、SgcE1はC-1027 biosynthesisに必須ではないことを示した。enediyne core biosynthesis geneだけでなくregulatory geneでもないことを示した。sgcE1の機能は明らかになっていない。 Family/Domain FD IPR002577 Curator's comment: [IPR002577] Helix-turn-helix, HxlR type (Domain)
- calS6 (Calm_00180, AF497482 17672-16890, -): hypothetical protein. 5.4 hypothetical protein
  PMID 12183629: The calicheamicin gene cluster and its iterative type I enediyne PKS. (Science. , 2002) Curator's comment: calicheamicin生合成遺伝子クラスターの報告 このORFは、Fig2の生合成 clusterにて、expected production of four unusual activated nucleotide sugars (S1 to S14)として示されている。本文中では特にふれていない。
- calR2 (Calm_00190, AF497482 17960-19825, +): putative transcriptional regulator. SARP family; 4.1 transcriptional regulator
  PMID 12183629: The calicheamicin gene cluster and its iterative type I enediyne PKS. (Science. , 2002) Curator's comment: calicheamicin生合成遺伝子クラスターの報告 このORFは、Fig2の生合成clusterにて、putative regulatory elements(R1 to R9)として示されているのみ。本文中では特にふれていない。 Related Reference ACC P25941 PmId PMID 2253887: Primary structure of AfsR, a global regulatory protein for secondary metabolite formation in Streptomyces coelicolor A3(2). (Gene. , 1990) PMID 11952895: afsS is a target of AfsR, a transcriptional factor with ATPase activity that globally controls secondary metabolism in Streptomyces coelicolor A3(2). (Mol Microbiol. , 2002) PMID 17434533: AfsR recruits RNA polymerase to the afsS promoter: a model for transcriptional activation by SARPs. (J Mol Biol. , 2007) Curator's comment: Streptomyces coelicolor_afsR(afsB) Regulatory protein afsR --- [PMID: 2253887] S.lividansのafsBを相補。 pigment生産に関するregulatory proteinとして同定。 2次代謝系のglobal regulatory proteinだとしている。 --- [PMID: 11952895] afsRのターゲットがafsSであることを示し、afsR欠失株ではafsSの転写が起こらないことを示す。 --- [PMID: 17434533] afsRがafsSの上流に結合して、RNA polymeraseのリクルートを介して転写活性化を行うことを示した。
- calE3 (Calm_00200, AF497482 19901-20794, +): hypothetical protein. 5.4 hypothetical protein
  PMID 12183629: The calicheamicin gene cluster and its iterative type I enediyne PKS. (Science. , 2002) Curator's comment: calicheamicin生合成遺伝子クラスターの報告 このORFはFig2の生合成clusterにて、polyketide construction or modification (O1 to O6 and E1 to E10)と示されているのみ。本文中では特にふれていない。
- calU9 (Calm_00210, AF497482 20791-21426, +): hypothetical protein. 5.4 hypothetical protein
  PMID 12183629: The calicheamicin gene cluster and its iterative type I enediyne PKS. (Science. , 2002) Curator's comment: calicheamicin生合成遺伝子クラスターの報告 このORFは、Fig2の生合成clusterにて、unknown function(U1 to U22)と示されているのみ。本文中では特にふれていない。
- calR3 (Calm_00220, AF497482 21423-22826, +): hypothetical protein. 5.4 hypothetical protein
  PMID 12183629: The calicheamicin gene cluster and its iterative type I enediyne PKS. (Science. , 2002) Curator's comment: calicheamicin生合成遺伝子クラスターの報告 このORFは、Fig2の生合成clusterにて、putative regulatory elements(R1 to R9)と示されているのみ。本文中では特にふれていない。
- calT2 (Calm_00230, AF497482 24506-22968, -): putative transporter. 4.3 transport
  PMID 12183629: The calicheamicin gene cluster and its iterative type I enediyne PKS. (Science. , 2002) Curator's comment: calicheamicin生合成遺伝子クラスターの報告 このORFは、Fig2の生合成clusterにて、membrane transport(T1 to T7)と示されているのみ。本文中では特にふれていない。 Family/Domain FD IPR000914 Curator's comment: [IPR000914] Bacterial extracellular solute-binding protein, family 5 (Domain)
- calR4 clpC (Calm_00240, AF497482 26896-24503, -): putative ATP-dependent Clp protease ATP-binding subunit ClpC. 5.1 general function
  PMID 12183629: The calicheamicin gene cluster and its iterative type I enediyne PKS. (Science. , 2002) Curator's comment: calicheamicin生合成遺伝子クラスターの報告 このORFは、Fig2の生合成clusterにて、putative regulatory elements(R1 to R9)と示されているのみ。本文中では特にふれていない。 Related Reference ACC P37571 PmId PMID 8195092: ( , ) PMID 9890793: ( , ) Curator's comment: Bacillus subtilis Negative regulator of genetic competence clpC/mecB [PMID:8195092] clpC遺伝子のクローニング、熱ショック等の様々なストレスによって発現が誘導されること、以前にgeneral stress protein (Gspl2)と同定されていたタンパク質と同一であること、熱ショック時の誘導はSigB非依存的であること、clpC挿入変異株では熱ショックや塩ストレスへの耐性が低くなり、ストレス時の細胞が細長くなる現象が生じることが示されている。 [PMID:9890793] competenceに関与する遺伝子のtranscriptional regulatorであるComKの分解にはMecA, ClpC, ClpPが必要であること、ComS非存在下で分解が促進されること、ComS存在下ではClpCPによってMecAが分解され、またComS自身も分解されること等が示されており、competenceへ展開するか、もしくは脱出するかがproteolysisによって制御を受けているとしている。